ROPN1L: innate immunity interactions
Curated in InnateDB. Organism: Homo sapiens.

- APP interacts with ROPN1L (physical association). protein array, PMID 21832049